Reaction: S-adenosyl-L-homocysteine + 24-methylenecycloartanol + H(+) = S-adenosyl-L-methionine + cycloartenol
Mass and charge balanced.
Compounds:
- S-adenosyl-L-homocysteine (MNXM1102167; chebi:57856), C14H20N6O5S, charge 0, SMILES NC1=NC=NC2=C1N=CN2[C@@H]1O[C@H](CSCC[C@H]([NH3+])C(=O)[O-])[C@@H](O)[C@H]1O
- 24-methylenecycloartanol (MNXM1108276; chebi:1307), C31H52O, charge 0, SMILES C=C(CC[C@@H](C)[C@H]1CC[C@@]2(C)[C@@H]3CC[C@H]4C(C)(C)[C@@H](O)CC[C@@]45C[C@@]35CC[C@]12C)C(C)C
- H(+) (MNXM1; mnx:PROTON), H, charge 1, SMILES [H+]
- S-adenosyl-L-methionine (MNXM1363767; chebi:59789), C15H23N6O5S, charge 1, SMILES C[S+](CC[C@H]([NH3+])C(=O)[O-])C[C@H]1O[C@@H](N2C=NC3=C2N=CN=C3N)[C@H](O)[C@@H]1O
- cycloartenol (MNXM1364405; chebi:17030), C30H50O, charge 0, SMILES CC(C)=CCC[C@@H](C)[C@H]1CC[C@@]2(C)[C@@H]3CC[C@H]4C(C)(C)[C@@H](O)CC[C@@]45C[C@@]35CC[C@]12C

The same reaction in each source database:
- KEGG: Cycloartenol + S-Adenosyl-L-methionine <=> 24-Methylidenecycloartanol + S-Adenosyl-L-homocysteine
- MetaCyc: S-adenosyl-L-methionine + cycloartenol => H+ + S-adenosyl-L-homocysteine + 24-methylenecycloartanol
- Rhea: cycloartenol + S-adenosyl-L-methionine = 24-methylenecycloartanol + S-adenosyl-L-homocysteine + H(+)
- ModelSEED: S-Adenosyl-L-methionine + Cycloartenol = S-Adenosyl-homocysteine + H+ + 24-Methylenecycloartanol

Names: R07481; RXN-4021.r; RXN-4021.m; sterol 24-C-methyltransferase
EC numbers: 2.1.1.41 (sterol 24-C-methyltransferase)
Source identifiers: KEGG R07481, MetaCyc RXN-4021, Rhea 59012, ModelSEED rxn07312, ModelSEED rxn23886, ModelSEED rxn28277
MetaNetX MNXR198296
